MNXR193995: reaction in the MetaNetX namespace

Reaction: PMF (MNXM01) [side 1] + microcin B17 (MNXM1132224) [side 2] = PMF (MNXM01) [side 2] + microcin B17 (MNXM1132224) [side 1]
Mass and charge balanced. Transport between compartments.

The same reaction in each source database:
- MetaCyc TRANS-RXN-394: microcin B17 [inside] + H+ [outside] => microcin B17 [outside] + H+ [inside]
